Relations of Homo sapiens GSTM4 in Comparative Toxicogenomics Database, through Pathway Commons
This database curates links between chemicals and genes. Its gene-to-gene pairs are inferred by rule, often only because both genes are linked to the same chemical, so the cited papers may not show a direct effect.

GSTM4 catalyses a step that follows the step catalysed by CYP1A1 [PMID 28478157, 31629065]; CYP1A2 [PMID 28478157, 31629065]; CYP1B1 [PMID 28478157, 31629065]; CYP2A13 [PMID 28478157, 31629065]; CYP2A6 [PMID 28478157, 31629065]; CYP2B6 [PMID 28478157, 31629065]; CYP2C18 [PMID 28478157, 31629065]; CYP2C19 [PMID 28478157, 31629065]; CYP2C8 [PMID 15155557, 17286541, 28478157, 31629065]; CYP2D6 [PMID 28478157, 31629065]; CYP2E1 [PMID 28478157, 31629065]; CYP3A4 [PMID 28478157, 31629065]; CYP3A5 [PMID 28478157, 31629065]; CYP3A7 [PMID 28478157, 31629065].
GSTM4 controls consumption of 1-chloro-2,4-dinitrobenzene [PMID 8182750, 8203914, 8331657, 8349586, 8431482, 9551553 and 16 more].
GSTM4 is affected by 2,3,7,8-tetrachlorodibenzodioxine [PMID 18172886, 18796159, 20005886, 20106945, 21632981, 21851831 and 2 more]; 8'-apo-beta,psi-caroten-8'-al [PMID 17034753]; 8-Br-cAMP [PMID 20147733]; Arsenic [PMID 25304211]; Arsenic Trioxide [PMID 22521957]; Gold [PMID 28433809, 36057382]; N(alpha)-methyl-L-tryptophan [PMID 31054353]; Zinc deficiency [PMID 18356318]; acrylamide [PMID 32763439]; aflatoxin B1 [PMID 20106945, 27153756, 33354967]; all-trans-retinoic acid [PMID 33167477]; atazanavir sulfate [PMID 32152650]; atrazine [PMID 22378314]; benzo[a]pyrene [PMID 20106945, 27901495, 32234424]; beta-carotene [PMID 17034753]; bisphenol A [PMID 29275510, 30903817, 33221593]; bortezomib [PMID 20977926]; cadmium atom [PMID 35301059]; chenodeoxycholic acid [PMID 32152650]; cisplatin [PMID 27392435]; cyclosporin A [PMID 20106945, 21632981, 23830897, 25562108, 27989131, 32152650]; deoxycholic acid [PMID 32152650]; diazinon [PMID 22964155]; diclofenac [PMID 27183920]; glycochenodeoxycholic acid [PMID 32152650].
GSTM4 is affected by glycocholic acid [PMID 32152650]; glycodeoxycholic acid [PMID 32152650]; gold molecular entity [PMID 34973136]; methylarsonous acid [PMID 18448484]; nefazodone [PMID 32152650]; nickel atom [PMID 19440498, 24768652, 25583101]; ochratoxin A [PMID 32905824]; ozone [PMID 22196529]; poly(ethylene imine) [PMID 28433809]; quercetin [PMID 21632981]; silicon dioxide [PMID 25895662, 32721576, 34973136]; sodium arsenite [PMID 18448484]; sunitinib [PMID 31533062]; tert-butyl hydroperoxide [PMID 15336504]; urethane [PMID 28818685]; vorinostat [PMID 27188386].